# exsD regulon

Organism: Pseudomonas aeruginosa PAO1
Source: Abasy Atlas

Repressed targets (1):
- exsA (PA1713), transcriptional regulator ExsA: strong evidence

Regulator gene: PA1714, hypothetical protein
